Organism: Mus musculus

Receptors in cell-cell communication lists:
- Hras (GTPase HRas): listed by Baccin 2020, OmniPath ligrecextra; most lists have ligand and receptor the other way round; membrane ligand; curators' verdict: not expressed; PMID 12867418

Ligand: Tlr9
Protein name: Toll-like receptor 9